Toll Like Receptor 9 (TLR9) Cascade
Signed pathway graph from Reactome. Organism: Homo sapiens.
Genes (3): EEA1, RBSN, TLR9

- TLR9 bound to Unmethylated CpG DNA is a complex of EEA1 homodimer, TLR9
- Activated TLR9 bound to PI3K class III is a complex of ZFYVE20, TLR9 bound to Unmethylated CpG DNA, PI3K class III